SHB: pathway-derived functional interactions
Reactome functional interaction network. Organism: Homo sapiens.

SHB acts on [catalysis] RAC1, VAV1, VAV2, VAV3.
SHB acts on and is acted on by [activation, catalysis] RHOA, ROCK1, ROCK2.
SHB acts on and is acted on by [catalysis, same complex, shared input] KDR, VEGFA.
SHB acts on and is acted on by [catalysis] ITGAV, ITGB3, PTK2B.
SHB is acted on by [catalysis, same complex, shared input] SRC.
SHB is functionally linked, without direction, to [same complex, shared input] BCAR1, CRK, DOCK1, ELMO1, ELMO2, HSP90AA1, PDGFRA, PTK2, PXN.